Organism: Erwinia tasmaniensis (strain DSM 17950 / CFBP 7177 / CIP 109463 / NCPPB 4357 / Et1/99)

Member: Bifunctional protein FolD, gene folD (ETA_24340), UniProt B2VBD1, EC 1.5.1.5, 3.5.4.9
  (6R)-5,10-methylene-5,6,7,8-tetrahydrofolate + NADP(+) = (6R)-5,10-methenyltetrahydrofolate + NADPH [RHEA:22812]
  (6R)-5,10-methenyltetrahydrofolate + H2O = (6R)-10-formyltetrahydrofolate + H(+) [RHEA:23700]
  Evidence for the pathway: by sequence model
Member: Serine hydroxymethyltransferase, gene glyA (ETA_10130), UniProt B2VI25, EC 2.1.2.1
  (6R)-5,10-methylene-5,6,7,8-tetrahydrofolate + glycine + H2O = (6S)-5,6,7,8-tetrahydrofolate + L-serine [RHEA:15481]
  Cofactors: pyridoxal 5'-phosphate
  Location: Cytoplasm
  Function: Catalyzes the reversible interconversion of serine and glycine with tetrahydrofolate (THF) serving as the one-carbon carrier. This reaction serves as the major source of one-carbon groups required for the biosynthesis of purines, thymidylate, methionine, and other important biomolecules. Also exhibits THF-independent aldolase activity toward beta-hydroxyamino acids, producing glycine and aldehydes, via a retro-aldol mechanism.
  Evidence for the pathway: by sequence model

Pathway: tetrahydrofolate interconversion (one-carbon metabolism) in Erwinia tasmaniensis (strain DSM 17950 / CFBP 7177 / CIP 109463 / NCPPB 4357 / Et1/99).
